Relations between molecules in a Homo sapiens pathway from INOH.
The pairs below are inferred automatically from reactions and complexes. Any citations are for those, not for the pair itself. Where INOH names a whole class, such as kinases, every member is listed, tested or not.

- Each of (S)-3-Hydroxy-2-methyl-propanoic acid, (S)-methylmalonaldehydic acid is consumed under control of EHHADH, HADH, HADHA, HSD17B10.
- (S)-3-Hydroxy-2-methyl-propanoic acid is used to produce (S)-methylmalonaldehydic acid.
- (S)-methylmalonaldehydic acid is used to produce (S)-3-Hydroxy-2-methyl-propanoic acid.
- Each of EHHADH, HADH, HADHA, HSD17B10 controls production of (S)-3-Hydroxy-2-methyl-propanoic acid, (S)-methylmalonaldehydic acid.

Genes (4): EHHADH, HADH, HADHA, HSD17B10
Small molecules (2): (S)-3-Hydroxy-2-methyl-propanoic acid; (S)-methylmalonaldehydic acid

Pathway: NAD+ + (S)-3-Hydroxy-2-methyl-propanoic acid = NADH + (S)-Methyl-malonate semialdehyde ( Valine,Leucine and Isoleucine degradation )